MNXR142804: Dolichol-phosphate mannose flippase (uterus)

Reaction: Dolichyl phosphate D-mannose [side 1] = Dolichyl phosphate D-mannose [side 2]
Mass and charge balanced. Transport between compartments.
Compounds:
- Dolichyl phosphate D-mannose (MNXM2667; sabiorkM:6903), C31H55O9P, charge 0, SMILES CC(C)=CCC/C(C)=C/CC/C(C)=C/CC/C(C)=C\CCC(C)CCOP(=O)(O)O[C@@H]1O[C@H](CO)[C@@H](O)[C@H](O)[C@@H]1O

The same reaction in each source database:
- BiGG DOLMANP_Uter (Dolichol-phosphate mannose flippase (uterus)): 0.1 Dolichyl phosphate D-mannose, human uterine homolog [endoplasmic reticulum] = 0.1 Dolichyl phosphate D-mannose, human uterine homolog [cytosol]
